Cytochrome-bo-ox (cpd18077) in ModelSEED biochemistry

formula C42H42FeN8O8R4S2, charge 0

Formed in:
- 0.5 O2 [inside] + 4 H+ [inside] + Cytochrome-bo-red [inside] <=> H2O [inside] + 2 H+ [outside] + Cytochrome-bo-ox [inside] (rxn14422)
Consumed in:
- Ubiquinol-8 [inside] + Cytochrome-bo-ox [inside] <=> 2 H+ [outside] + Ubiquinone-8 [inside] + Cytochrome-bo-red [inside] (rxn14421)